Regulon: His_leader regulon
Species: Shewanella sp MR-7
Database: RegPrecise 3
Biological process: Histidine biosynthesis
Regulator family: RF00514
Regulog: His_leader - Shewanellaceae
Regulator type: RNA regulatory element
Size: 8 genes in 1 operons
Method: comparative genomics reconstruction; positions are relative to the first gene's start codon

Regulated operons:
- hisG-hisD-hisC-hisB-hisH-hisA-hisF-hisI. Element: CATCATCACCACCAT... at -269 (score 40.8). Genes: hisG (Shewmr7_2177): ATP phosphoribosyltransferase (EC 2.4.2.17); hisD (Shewmr7_2178): Histidinol dehydrogenase (EC 1.1.1.23); hisC (Shewmr7_2179): Histidinol-phosphate aminotransferase (EC 2.6.1.9); hisB (Shewmr7_2180): Histidinol-phosphatase (EC 3.1.3.15) / Imidazoleglycerol-phosphate dehydratase (EC 4.2.1.19); hisH (Shewmr7_2181): Imidazole glycerol phosphate synthase amidotransferase subunit (EC 2.4.2.-); hisA (Shewmr7_2182): Phosphoribosylformimino-5-aminoimidazole carboxamide ribotide isomerase (EC 5.3.1.16); hisF (Shewmr7_2183): Imidazole glycerol phosphate synthase cyclase subunit (EC 4.1.3.-); hisI (Shewmr7_2184): Phosphoribosyl-AMP cyclohydrolase (EC 3.5.4.19) / Phosphoribosyl-ATP pyrophosphatase (EC 3.6.1.31).
